serC - Rhizobiales
Rhizobiales, RegPrecise 3

Biological process: Serine biosynthesis
Regulator family: RF00517
Regulator type: RNA regulatory element
Genomes: Mesorhizobium loti MAFF303099 (2 genes); Rhizobium sp. NGR234 (2 genes); Brucella melitensis 16M (2 genes); Xanthobacter autotrophicus Py2 (2 genes); Agrobacterium tumefaciens str. C58 (Cereon) (2 genes); Rhizobium leguminosarum bv. viciae 3841 (2 genes); Bradyrhizobium japonicum USDA 110 (2 genes); Rhodopseudomonas palustris CGA009 (2 genes); Mesorhizobium sp. BNC1 (2 genes); Sinorhizobium meliloti 1021 (2 genes); Bradyrhizobium sp. BTAi1 (2 genes); Nitrobacter winogradskyi Nb-255 (2 genes); Rhizobium etli CFN 42 (2 genes); Azorhizobium caulinodans ORS 571 (2 genes)

Regulated gene orthologs, most conserved first:
- serC (Phosphoserine aminotransferase (EC 2.6.1.52)): 14 of 14 genomes (mll3876, NGR_c27710, BMEI0347, Xaut_1203, Atu3707, RL3961, bll7402, RPA4309, Meso_3162, SMc00640, BBta_1825, Nwi_2969, RHE_CH03455, AZC_0984)
- serA (D-3-phosphoglycerate dehydrogenase (EC 1.1.1.95)): 14 of 14 genomes (mll3875, NGR_c27700, BMEI0349, Xaut_1202, Atu3706, RL3960, bll7401, RPA4308, Meso_3161, SMc00641, BBta_1826, Nwi_2968, RHE_CH03454, AZC_0985)
